Pathway figure: ECS components and cannabinoid receptor signaling pathways
Paper: Dual Role of the Spinal Endocannabinoid System in Response to Noxious Stimuli: Antinociceptive Pathways and Neuropathic Pain Mechanisms. Raquel Saldaña, et al. Int J Mol Sci. 2025 Nov;26(21). PMC12608865, F5
Automatic matches of the figure's words to Homo sapiens gene names (unchecked): TRPV1, FAAH2, RHOA, GPR55

Caption: ECS components and cannabinoid receptor signaling pathways. Panel (A). Endocannabinoid System. The main endocannabinoids (eCBs) are anandamide (AEA) and 2-arachidonoylglycerol (2-AG). AEA synthesis involves N-acyltransferase (NAT) and NAPE-phospholipase D (NAPE-PLD). 2-AG is synthesized via phospholipase C (PLC) and diacylglycerol lipase (DAGL). FAAH degrades AEA, and MAGL degrades 2-AG; both yield arachidonic acid. Panel (B). Cannabinoid receptor signaling. CB1R couples to Gi/o proteins, inhibiting adenylyl cyclase, blocking Ca2+ channels, opening K+ channels and activating MAPK/ERK pathways. CB2R shows similar adenylyl cyclase inhibition and MAPK activation without ionic channel modulation. GPR119 couples to Gs proteins, stimulating cAMP/PKA signaling. GPR55 couples to G13 proteins, activating PLC/RhoA pathways and increasing Ca2+ and MAPK/ERK signaling. TRPV1 activation causes cation influx and depolarization. CB1R/CB2R activate KROX-24 via MAPK/ERK, regulating synaptic plasticity and gene expression
